Relations between molecules in a Homo sapiens pathway from NCI Pathway Interaction Database (part 1 of 2).
Pathway Commons derived these pairs by rule from the database's reactions. Any PMIDs belong to those reactions, and may not test the pair.

Ceramide affects MAP3K1 [PMID 7600581, 7600582, 7992057, 8910292, 9305638, 9487126 and 9 more].
Ca ++ affects MAPK1, MAPK3 [PMID 1330321, 7898932, 7992057, 8223433, 8226933, 8248196 and 72 more]; PRKCA [PMID 8486706, 8903320, 9296496, 9398617, 11704645, 11940581 and 6 more].
GTP affects ABI1, WASF2 [PMID 11777939, 12181570, 14765121, 15039778, 15048123, 15657136 and 5 more]; BRAF [PMID 1386920, 7758431, 8073291, 8601312, 9560161, 10976102 and 27 more]; BRK1, CYFIP2, NCKAP1 [PMID 11777939, 12181570, 14765121, 15039778, 15048123, 15657136 and 6 more]; MAP2K4 [PMID 7600582, 7992057, 8910292, 9305638, 9889102, 10385525 and 10 more]; MAP3K1 [PMID 7600581, 7600582, 7992057, 8910292, 9305638, 9487126 and 9 more]; MAPK1, MAPK3 [PMID 1330321, 7898932, 7992057, 8223433, 8226933, 8248196 and 68 more]; PIK3CA [PMID 1375946, 1381348, 1655887, 1718989, 7499247, 7509794 and 56 more]; PIK3CB [PMID 8052307, 8647803, 9305878, 9819398, 10506190, 12181443 and 1 more]; PIK3R1 [PMID 1375946, 1381348, 1655887, 1718989, 7499247, 7509794 and 62 more]; PLD2 [PMID 7513150, 7929302, 8530346, 9694811, 10037681, 10589680 and 10 more]; RAF1 [PMID 1386920, 1639773, 1708096, 1990291, 1996324, 7758431 and 48 more]; RALGDS [PMID 9550702, 15034142]; RIN1 [PMID 11703925]; SRC [PMID 7513258, 10397732, 10675331, 11136732, 11160627, 11230698 and 18 more].
cholesterol affects MAP2K1 [PMID 1330321, 7731720, 7992057, 8248196, 8503013, 9032297 and 10 more].
17beta-hydroxy-5alpha-androstan-3-one affects SRC [PMID 7513258, 10397732, 10675331, 11136732, 11257116, 11532961 and 14 more].
testosterone affects SRC [PMID 7513258, 10397732, 10675331, 11136732, 11257116, 11532961 and 13 more].
sphingosine 1-phosphate affects MAPK1, MAPK3 [PMID 1330321, 7898932, 7992057, 8223433, 8226933, 8248196 and 71 more].
1,2-dihexadecanoyl-sn-glycerol-3-phosphate affects SOS1 [PMID 17486115].
ABI1 changes the state of ACTR2, ACTR3, ARPC1B, ARPC2, ARPC3, ARPC4, ARPC5 [PMID 10219243, 10995437, 12181570, 14699061, 15048123, 15657136 and 7 more]; DIAPH3 [PMID 18516090]; RAC1 [PMID 7753201, 7980444, 8276860, 8297393, 8352776, 8643598 and 59 more].
AKT1 changes the state of BAD [PMID 9346240, 9381178, 9580112, 9636168, 9651683, 10082559 and 121 more]; BCL2L1 [PMID 9346240, 9381178, 9580112, 10082559, 10201527, 19121340]; RALGDS [PMID 11889038, 17052213, 17079732].
APC changes the state of RAC1 [PMID 7753201, 7980444, 8276860, 8297393, 8352776, 8643598 and 59 more].
Each of ARF4, PRKCB, PRKCG changes the state of PLD2 [PMID 12446727, 16873675].
ARF6 changes the state of RAC1 [PMID 7753201, 7980444, 8276860, 8297393, 8352776, 8643598 and 69 more].
ARHGEF4 changes the state of RAC1 [PMID 7479768, 7721814, 7753201, 7980444, 8276860, 8297393 and 161 more].
BRAF changes the state of MAP2K1 [PMID 1330321, 7565670, 7565795, 7706312, 7731720, 7731726 and 191 more]; MAP2K2 [PMID 7565670, 7565795, 7706312, 7731720, 7760801, 7760835 and 136 more]; MAPK1, MAPK3 [PMID 1330321, 3287375, 7898932, 7992057, 8223433, 8226933 and 107 more].
BRK1 changes the state of ACTR2, ACTR3, ARPC1B, ARPC2, ARPC3, ARPC4, ARPC5 [PMID 10219243, 10995437, 12181570, 15048123, 15657136, 17164293 and 5 more].
BTK changes the state of CHN2 [PMID 1319997, 1708307, 2558572, 3144974, 8125934, 8316840 and 21 more]; PRKCA [PMID 1319997, 1374290, 1376928, 1599430, 1705565, 1708307 and 54 more]; PRKCD [PMID 1319997, 1374290, 1376928, 1599430, 1705565, 1708307 and 54 more].
CHN2 changes the state of RAC1 [PMID 1903516, 7479768, 7673236, 7753201, 7835339, 7980444 and 136 more].
Each of CYFIP2, NCKAP1, WASF2 changes the state of ACTR2, ACTR3, ARPC1B, ARPC2, ARPC3, ARPC4, ARPC5 [PMID 10219243, 10995437, 12181570, 15048123, 15657136, 17164293 and 5 more]; DIAPH3 [PMID 18516090].
DUSP6 changes the state of MAPK1 [PMID 1330321, 7898932, 7992057, 8223433, 8226933, 8248196 and 80 more].
EGF changes the state of ABI1 [PMID 1374684, 1381348, 2466336, 2833705, 7543144, 7624799 and 125 more]; ARF4 [PMID 12446727]; CALM1 [PMID 11527950, 15381065, 15628869, 19341767]; CALM2, CALM3, SLC9A1 [PMID 19341767]; EPS8, USP6NL [PMID 10499589, 11099046, 15039778]; MAP3K1 [PMID 1313189, 7523573, 7600581, 7600582, 7992057, 8910292 and 20 more]; PPP2CA, PPP2R1A [PMID 1325671, 12932319, 19576174]; PPP2R2A [PMID 12932319]; RAC1 [PMID 1374684, 1381348, 2466336, 2833705, 7543144, 7624799 and 187 more]; SOS1 [PMID 1374684, 1381348, 2466336, 2833705, 7543144, 7624799 and 136 more]; SRC [PMID 7513258, 10397732, 10675331, 11136732, 11257116, 11532961 and 15 more]; STAT1 [PMID 7741752, 8378775, 8621573]; STAT3 [PMID 7680434, 7741752, 8071311, 8140422, 8378774, 8378775 and 7 more].
EGFR changes the state of ABI1 [PMID 1374684, 1381348, 2466336, 2833705, 7543144, 7624799 and 125 more]; ARF4 [PMID 12446727]; CALM1, CALM2, CALM3 [PMID 8639568, 15866726, 19341767, 22659450, 22673903, 25830911]; EPS8 [PMID 7532293, 7791787, 8404850, 10499589, 11099046, 15039778]; PPP2CA [PMID 1325671, 10978272, 12921784, 12932319, 16286244, 16387841 and 41 more]; PPP2R1A [PMID 1325671, 12932319, 19576174]; PPP2R2A [PMID 12932319]; RAC1 [PMID 1374684, 1381348, 2466336, 2833705, 7543144, 7624799 and 194 more]; SLC9A1 [PMID 19341767]; SOS1 [PMID 1374684, 1381348, 2466336, 2833705, 7543144, 7624799 and 136 more]; SRC [PMID 7513258, 10397732, 10675331, 11136732, 11257116, 11532961 and 16 more]; STAT3 [PMID 7680434, 7741752, 8071311, 8140422, 8378774, 8378775 and 9 more]; USP6NL [PMID 10499589, 11099046, 15039778].
EPS8 changes the state of RAB5A [PMID 11099046, 11703925, 15152255, 16423831]; RAC1 [PMID 7753201, 7980444, 8276860, 8297393, 8352776, 8643598 and 59 more].
GAB1 changes the state of ABI1 [PMID 1374684, 1381348, 1652056, 2466336, 2833705, 7543144 and 163 more]; ABI2, WASF1 [PMID 1374684, 1381348, 1652056, 2466336, 2833705, 7543144 and 151 more]; ACTR2, ACTR3, ARPC1B, ARPC2, ARPC3, ARPC4, ARPC5 [PMID 15048123, 15657136, 17182853, 20332103]; ADAP1 [PMID 1652056, 7982920, 8052307, 9029085, 9307042, 9593664 and 24 more]; AKT1 [PMID 1374684, 1381348, 1652056, 2466336, 2833705, 7543144 and 193 more]; AKT2 [PMID 1374684, 1381348, 1652056, 2466336, 2833705, 7543144 and 149 more]; AKT3 [PMID 1374684, 1381348, 1652056, 2466336, 2833705, 7543144 and 144 more]; APC, ARHGEF4 [PMID 1652056, 7982920, 8052307, 9029085, 9307042, 9593664 and 24 more]; ARAP3 [PMID 1652056, 7982920, 8052307, 9029085, 9307042, 9593664 and 24 more]; ARF6 [PMID 1652056, 7982920, 8052307, 9029085, 9307042, 9593664 and 27 more]; BRK1, CYFIP2, NCKAP1, WASF2 [PMID 1374684, 1381348, 1652056, 2466336, 2833705, 7543144 and 159 more]; BTK [PMID 1374684, 1381348, 1652056, 2466336, 2833705, 7543144 and 159 more]; CYTH1 [PMID 1652056, 7982920, 8052307, 9029085, 9072969, 9307042 and 25 more]; CYTH2 [PMID 1652056, 7982920, 8052307, 9029085, 9072969, 9307042 and 27 more]; CYTH3 [PMID 1652056, 7982920, 8052307, 9029085, 9072969, 9307042 and 28 more]; DOK1 [PMID 1652056, 7982920, 8052307, 9029085, 9307042, 9593664 and 25 more]; EPS8 [PMID 1652056, 7982920, 8052307, 9029085, 9307042, 9593664 and 29 more]; GSN [PMID 1652056, 7982920, 8052307, 8744948, 9029085, 9307042 and 24 more]; HRAS [PMID 1549362, 1652056, 2116237, 2121370, 2833817, 7637787 and 55 more]; ITK [PMID 1374684, 1381348, 1652056, 2466336, 2833705, 7543144 and 147 more]; MTOR [PMID 1652056, 7982920, 8052307, 9029085, 9307042, 9593664 and 27 more]; PDPK1 [PMID 1374684, 1381348, 1652056, 2466336, 2833705, 7543144 and 147 more]; PIK3CA [PMID 1375946, 1381348, 1652056, 1718989, 7499247, 7513258 and 70 more]; RAC1 [PMID 1374684, 1381348, 1652056, 2466336, 2833705, 7479768 and 354 more]; SGK1 [PMID 1652056, 7982920, 8052307, 9029085, 9307042, 9593664 and 25 more]; SOS1 [PMID 1374684, 1381348, 1652056, 2466336, 2833705, 7543144 and 167 more]; VAV2 [PMID 1374684, 1381348, 1652056, 2466336, 2833705, 7543144 and 155 more].
GRB2 changes the state of ABI1 [PMID 1372019, 1374684, 1381348, 1652056, 2466336, 2833705 and 168 more]; ABI2, WASF1 [PMID 1372019, 1374684, 1381348, 1652056, 2466336, 2833705 and 156 more]; ADAP1 [PMID 1652056, 7982920, 8052307, 9029085, 9307042, 9593664 and 24 more]; AKT1 [PMID 1372019, 1374684, 1381348, 1652056, 2466336, 2833705 and 198 more]; AKT2 [PMID 1372019, 1374684, 1381348, 1652056, 2466336, 2833705 and 154 more]; AKT3 [PMID 1372019, 1374684, 1381348, 1652056, 2466336, 2833705 and 149 more]; APC, ARHGEF4 [PMID 1652056, 7982920, 8052307, 9029085, 9307042, 9593664 and 24 more]; ARAP3 [PMID 1652056, 7982920, 8052307, 9029085, 9307042, 9593664 and 24 more]; ARF6 [PMID 1652056, 7982920, 8052307, 9029085, 9307042, 9593664 and 27 more]; BRK1, CYFIP2, NCKAP1, WASF2 [PMID 1372019, 1374684, 1381348, 1652056, 2466336, 2833705 and 164 more]; BTK [PMID 1372019, 1374684, 1381348, 1652056, 2466336, 2833705 and 157 more]; CHN2 [PMID 12640123, 16628218]; CYTH1 [PMID 1652056, 7982920, 8052307, 9029085, 9072969, 9307042 and 25 more]; CYTH2 [PMID 1652056, 7982920, 8052307, 9029085, 9072969, 9307042 and 27 more]; CYTH3 [PMID 1652056, 7982920, 8052307, 9029085, 9072969, 9307042 and 28 more]; DOK1 [PMID 1652056, 7982920, 8052307, 9029085, 9307042, 9593664 and 26 more]; EPS8, SOS1 [PMID 1652056, 7982920, 8052307, 9029085, 9307042, 9593664 and 29 more]; GAB1 [PMID 1652056, 7982920, 8052307, 9029085, 9307042, 9593664 and 33 more]; GSN [PMID 1652056, 7982920, 8052307, 8744948, 9029085, 9307042 and 24 more]; HRAS [PMID 1371879, 1377053, 1379346, 1460037, 1532814, 1549362 and 247 more]; ITK [PMID 1652056, 7518558, 7982920, 8052307, 8629002, 8630736 and 29 more]; KRAS [PMID 1371879, 1377053, 1460037, 1532814, 1569084, 1604323 and 143 more]; MAP2K1 [PMID 1330321, 7731720, 7760801, 7935374, 7992057, 8248196 and 21 more]; MTOR [PMID 1614535, 1652056, 7982920, 8052307, 9029085, 9307042 and 30 more]; NRAS [PMID 1371879, 1377053, 1379346, 1460037, 1532814, 1569084 and 142 more]; PDPK1 [PMID 1372019, 1374684, 1381348, 1652056, 2466336, 2833705 and 151 more]; PIK3CA [PMID 1375946, 1381348, 1652056, 1718989, 7499247, 7513258 and 62 more]; PRKCA [PMID 1334462, 1374290, 1376928, 1599430, 1705565, 2011584 and 32 more]; PRKCD [PMID 1334462, 1374290, 1376928, 1599430, 1705565, 2011584 and 33 more]; PRKCZ [PMID 1334462, 2196173, 7612269, 7737351, 8034732, 9029085 and 8 more].
GRB2 changes the state of RAC1 [PMID 1372019, 1374684, 1381348, 1652056, 2466336, 2833705 and 328 more]; SGK1 [PMID 1652056, 7982920, 8052307, 9029085, 9307042, 9593664 and 25 more]; VAV2 [PMID 1372019, 1374684, 1381348, 1652056, 2466336, 2833705 and 150 more].
HRAS changes the state of ABI1 [PMID 1652056, 7982920, 8052307, 9029085, 9307042, 9593664 and 38 more]; ABI2, WASF1 [PMID 1652056, 7982920, 8052307, 9029085, 9307042, 9593664 and 25 more]; ADAP1 [PMID 1652056, 7982920, 8052307, 9029085, 9307042, 9593664 and 24 more]; AKT1 [PMID 1652056, 7637810, 7982920, 8052307, 8524413, 8617294 and 63 more]; AKT2, AKT3 [PMID 1652056, 7982920, 8052307, 9029085, 9307042, 9512493 and 24 more]; APC, ARHGEF4 [PMID 1652056, 7982920, 8052307, 9029085, 9307042, 9593664 and 24 more]; ARAP3 [PMID 1652056, 7982920, 8052307, 9029085, 9307042, 9593664 and 24 more]; ARF6 [PMID 1652056, 7982920, 8052307, 9029085, 9307042, 9593664 and 27 more]; BRAF [PMID 1386920, 7758431, 8073291, 8601312, 9560161, 11278445 and 39 more]; BRK1, CYFIP2, NCKAP1 [PMID 1652056, 7982920, 8052307, 9029085, 9307042, 9593664 and 35 more]; BTK, ITK [PMID 1652056, 7982920, 8052307, 9029085, 9307042, 9326591 and 24 more]; CYTH1 [PMID 1652056, 7982920, 8052307, 9029085, 9072969, 9307042 and 25 more]; CYTH2 [PMID 1652056, 7982920, 8052307, 9029085, 9072969, 9307042 and 27 more]; CYTH3 [PMID 1652056, 7982920, 8052307, 9029085, 9072969, 9307042 and 28 more]; DOK1 [PMID 1652056, 7982920, 8052307, 9029085, 9307042, 9593664 and 25 more]; EPS8, SOS1 [PMID 1652056, 7982920, 8052307, 9029085, 9307042, 9593664 and 29 more]; GAB1 [PMID 1652056, 7982920, 8052307, 9029085, 9307042, 9593664 and 28 more]; GSN [PMID 1652056, 7982920, 8052307, 8744948, 9029085, 9307042 and 24 more]; MTOR [PMID 1652056, 7982920, 8052307, 9029085, 9307042, 9593664 and 27 more]; PDPK1 [PMID 1652056, 7982920, 8052307, 9029085, 9307042, 9593664 and 25 more]; PIK3CA [PMID 1375946, 1381348, 1652056, 1718989, 7499247, 7513258 and 55 more]; PIK3CB [PMID 8052307]; PIK3R1 [PMID 1375946, 1381348, 1718989, 7499247, 7513258, 8052307 and 28 more]; RAC1 [PMID 1652056, 7627555, 7982920, 8052307, 9029085, 9307042 and 67 more]; RAF1 [PMID 1386920, 1639773, 1708096, 1990291, 1996324, 7758431 and 49 more]; RALGDS [PMID 9550702, 15034142]; RIN1 [PMID 11703925]; SGK1 [PMID 1652056, 7982920, 8052307, 9029085, 9307042, 9593664 and 25 more]; VAV2 [PMID 1652056, 7982920, 8052307, 9029085, 9307042, 9438848 and 25 more]; WASF2 [PMID 1652056, 7982920, 8052307, 9029085, 9307042, 9593664 and 34 more].
IQGAP1 changes the state of BRAF [PMID 8073291, 10976102, 14970219, 16135787, 17563371, 18567582 and 1 more]; MAP2K1 [PMID 1330321, 7565670, 7565795, 7731720, 7929275, 7935411 and 44 more]; MAPK1, MAPK3 [PMID 1330321, 3287375, 7898932, 7992057, 8223433, 8226933 and 98 more].
ITK changes the state of CHN2 [PMID 1708307, 8125934, 8316840, 8903320, 9115251, 9398617 and 14 more]; PRKCA [PMID 1708307, 7612269, 8034732, 8125934, 8316840, 8319594 and 28 more]; PRKCD [PMID 1708307, 7499357, 7612269, 7935392, 8034732, 8125934 and 36 more].
KRAS changes the state of ABI1 [PMID 1652056, 7982920, 8052307, 9029085, 9307042, 9593664 and 38 more]; ABI2, WASF1 [PMID 1652056, 7982920, 8052307, 9029085, 9307042, 9593664 and 25 more]; ADAP1 [PMID 1652056, 7982920, 8052307, 9029085, 9307042, 9593664 and 24 more]; AKT1 [PMID 1652056, 7637810, 7982920, 8052307, 8524413, 8617294 and 63 more]; AKT2, AKT3 [PMID 1652056, 7982920, 8052307, 9029085, 9307042, 9512493 and 24 more]; APC, ARHGEF4 [PMID 1652056, 7982920, 8052307, 9029085, 9307042, 9593664 and 24 more]; ARAP3 [PMID 1652056, 7982920, 8052307, 9029085, 9307042, 9593664 and 24 more]; ARF6 [PMID 1652056, 7982920, 8052307, 9029085, 9307042, 9593664 and 27 more]; BRAF [PMID 1386920, 7758431, 8073291, 8601312, 9560161, 11278445 and 39 more]; BRK1, CYFIP2, NCKAP1 [PMID 1652056, 7982920, 8052307, 9029085, 9307042, 9593664 and 35 more]; BTK, ITK [PMID 1652056, 7982920, 8052307, 9029085, 9307042, 9326591 and 24 more]; CYTH1 [PMID 1652056, 7982920, 8052307, 9029085, 9072969, 9307042 and 25 more]; CYTH2 [PMID 1652056, 7982920, 8052307, 9029085, 9072969, 9307042 and 27 more]; CYTH3 [PMID 1652056, 7982920, 8052307, 9029085, 9072969, 9307042 and 28 more]; DOK1 [PMID 1652056, 7982920, 8052307, 9029085, 9307042, 9593664 and 25 more]; EPS8, SOS1 [PMID 1652056, 7982920, 8052307, 9029085, 9307042, 9593664 and 29 more]; GAB1 [PMID 1652056, 7982920, 8052307, 9029085, 9307042, 9593664 and 28 more]; GSN [PMID 1652056, 7982920, 8052307, 8744948, 9029085, 9307042 and 24 more]; HRAS [PMID 1549362, 1652056, 2116237, 2121370, 2833817, 7637787 and 55 more]; MTOR [PMID 1652056, 7982920, 8052307, 9029085, 9307042, 9593664 and 28 more]; PDPK1 [PMID 1652056, 7982920, 8052307, 9029085, 9307042, 9593664 and 25 more]; PIK3CA [PMID 1652056, 7982920, 8052307, 9029085, 9307042, 9593664 and 23 more]; PIK3CB, PIK3R1 [PMID 8052307]; RAC1 [PMID 1652056, 7627555, 7982920, 8052307, 9029085, 9307042 and 67 more]; RAF1 [PMID 1386920, 1639773, 1708096, 1990291, 1996324, 7758431 and 45 more]; RALGDS [PMID 9550702, 15034142]; RIN1 [PMID 11703925]; SGK1 [PMID 1652056, 7982920, 8052307, 9029085, 9307042, 9593664 and 25 more]; VAV2 [PMID 1652056, 7982920, 8052307, 9029085, 9307042, 9438848 and 25 more]; WASF2 [PMID 1652056, 7982920, 8052307, 9029085, 9307042, 9593664 and 34 more].
KSR1 changes the state of BRAF [PMID 8073291, 8601312, 12068308, 12932319, 15035987, 15710605 and 18 more]; MAP2K1 [PMID 1330321, 7565670, 7565795, 7731720, 7929275, 7935411 and 44 more]; MAP2K2 [PMID 7565670, 7565795, 7731720, 7929275, 7935411, 8051079 and 32 more]; MAPK1, MAPK3 [PMID 1330321, 3287375, 7898932, 7992057, 8223433, 8226933 and 98 more]; RAF1 [PMID 1990291, 7477354, 7760835, 8180183, 8332195, 8503013 and 31 more].
MAP2K1 changes the state of MAPK1 [PMID 1330321, 1381507, 3287375, 7559390, 7651428, 7898932 and 983 more]; MAPK3 [PMID 1330321, 1381507, 1835084, 3287375, 7535768, 7559390 and 1109 more].
MAP2K2 changes the state of MAPK1 [PMID 1330321, 1381507, 3287375, 7559390, 7651428, 7898932 and 154 more]; MAPK3 [PMID 1330321, 1381507, 1835084, 3287375, 7535768, 7559390 and 1099 more].
MAP2K4 changes the state of MAPK8 [PMID 7600581, 7600582, 7652575, 7839144, 7992057, 8137421 and 302 more]; MAPK9 [PMID 7600581, 7600582, 7992057, 8878481, 9162092, 9305638 and 123 more].
MAP2K5 changes the state of MAPK7 [PMID 7646528, 9790194, 11073940, 11544482, 11739740, 12011113 and 36 more].
MAP3K1 changes the state of MAP2K4 [PMID 7600582, 7855889, 7992057, 7997270, 8631303, 8910292 and 21 more].
MAP3K2 changes the state of MAP2K5 [PMID 11073940, 12640115].
MAPK1 changes the state of ATF2 [PMID 7535770, 7737129, 7737130, 7824938, 10777545, 10821277 and 63 more]; BCL2L1 [PMID 10597268]; BRAF [PMID 8621729, 11698404, 14654779, 15302935, 15664191, 16508002 and 24 more]; ELK1 [PMID 7588619, 7889942, 8007980, 8262053, 8386592, 8477450 and 45 more]; JUN [PMID 1496019, 1922387, 7600582, 7737130, 7744008, 7992057 and 167 more]; MAP2K1 [PMID 7565670, 7565795, 7731720, 7929275, 7935411, 8013650 and 57 more]; MAP2K2 [PMID 7565670, 7565795, 7731720, 7929275, 7935411, 8013650 and 37 more].
MAPK3 changes the state of ATF2 [PMID 7535770, 7737129, 7737130, 7824938, 10777545, 10821277 and 66 more]; BCL2L1 [PMID 10597268]; BRAF [PMID 8621729, 11698404, 14654779, 15302935, 15664191, 16508002 and 30 more]; ELK1 [PMID 7588619, 7889942, 8007980, 8262053, 8386592, 8477450 and 45 more]; JUN [PMID 1496019, 1922387, 7600582, 7737130, 7744008, 7992057 and 167 more]; MAP2K1 [PMID 7565670, 7565795, 7731720, 7929275, 7935411, 8013650 and 53 more]; MAP2K2 [PMID 7565670, 7565795, 7731720, 7929275, 7935411, 8013650 and 37 more].
MAPK8 changes the state of JUN [PMID 1496019, 1922387, 7600582, 7652575, 7737130, 7744008 and 198 more].
MAPK9 changes the state of JUN [PMID 1496019, 1922387, 7486667, 7600582, 7737130, 7744008 and 178 more].
MTOR changes the state of AKT1 [PMID 8978681, 9228007, 9445477, 9690513, 9722592, 10377409 and 1279 more].
NRAS changes the state of ABI1 [PMID 1652056, 7982920, 8052307, 9029085, 9307042, 9593664 and 38 more]; ABI2, WASF1 [PMID 1652056, 7982920, 8052307, 9029085, 9307042, 9593664 and 25 more]; ADAP1 [PMID 1652056, 7982920, 8052307, 9029085, 9307042, 9593664 and 24 more]; AKT1 [PMID 1652056, 7637810, 7982920, 8052307, 8524413, 8617294 and 63 more]; AKT2, AKT3 [PMID 1652056, 7982920, 8052307, 9029085, 9307042, 9512493 and 24 more]; APC, ARHGEF4 [PMID 1652056, 7982920, 8052307, 9029085, 9307042, 9593664 and 24 more]; ARAP3 [PMID 1652056, 7982920, 8052307, 9029085, 9307042, 9593664 and 24 more]; ARF6 [PMID 1652056, 7982920, 8052307, 9029085, 9307042, 9593664 and 27 more]; BRAF [PMID 1386920, 7758431, 8073291, 8601312, 9560161, 11278445 and 39 more]; BRK1, CYFIP2, NCKAP1 [PMID 1652056, 7982920, 8052307, 9029085, 9307042, 9593664 and 35 more]; BTK, ITK [PMID 1652056, 7982920, 8052307, 9029085, 9307042, 9326591 and 24 more]; CYTH1 [PMID 1652056, 7982920, 8052307, 9029085, 9072969, 9307042 and 25 more]; CYTH2 [PMID 1652056, 7982920, 8052307, 9029085, 9072969, 9307042 and 27 more]; CYTH3 [PMID 1652056, 7982920, 8052307, 9029085, 9072969, 9307042 and 28 more]; DOK1 [PMID 1652056, 7982920, 8052307, 9029085, 9307042, 9593664 and 25 more]; EPS8, SOS1 [PMID 1652056, 7982920, 8052307, 9029085, 9307042, 9593664 and 29 more]; GAB1 [PMID 1652056, 7982920, 8052307, 9029085, 9307042, 9593664 and 28 more]; GSN [PMID 1652056, 7982920, 8052307, 8744948, 9029085, 9307042 and 24 more]; HRAS [PMID 1549362, 1652056, 2116237, 2121370, 2833817, 7637787 and 55 more]; MTOR [PMID 1652056, 7982920, 8052307, 9029085, 9307042, 9593664 and 27 more]; PDPK1 [PMID 1652056, 7982920, 8052307, 9029085, 9307042, 9593664 and 25 more]; PIK3CA [PMID 1652056, 7982920, 8052307, 9029085, 9307042, 9593664 and 23 more]; PIK3CB, PIK3R1 [PMID 8052307]; RAC1 [PMID 1652056, 7627555, 7982920, 8052307, 9029085, 9307042 and 67 more]; RAF1 [PMID 1386920, 1639773, 1708096, 1990291, 1996324, 7758431 and 45 more]; RALGDS [PMID 9550702, 15034142]; RIN1 [PMID 11703925]; SGK1 [PMID 1652056, 7982920, 8052307, 9029085, 9307042, 9593664 and 25 more]; VAV2 [PMID 1652056, 7982920, 8052307, 9029085, 9307042, 9438848 and 25 more]; WASF2 [PMID 1652056, 7982920, 8052307, 9029085, 9307042, 9593664 and 34 more].
PDPK1 changes the state of AKT1 [PMID 7637810, 8524413, 8617294, 8978681, 9065430, 9094314 and 1405 more]; RALGDS [PMID 11889038, 17052213, 17079732]; RPS6KA3 [PMID 10480933, 10856237].
PIK3CA changes the state of ABI1 [PMID 1374684, 1381348, 1652056, 2466336, 2833705, 7543144 and 164 more]; ABI2, WASF1 [PMID 1374684, 1381348, 1652056, 2466336, 2833705, 7543144 and 152 more]; ADAP1 [PMID 1652056, 7982920, 8052307, 8744948, 9029085, 9307042 and 26 more]; AKT1 [PMID 1374684, 1381348, 1652056, 2466336, 2833705, 7543144 and 701 more]; AKT2 [PMID 1374684, 1381348, 1652056, 2466336, 2833705, 7543144 and 152 more]; AKT3 [PMID 1374684, 1381348, 1652056, 2466336, 2833705, 7543144 and 145 more]; APC, ARHGEF4 [PMID 1652056, 7982920, 8052307, 8744948, 9029085, 9307042 and 26 more]; ARAP3 [PMID 1652056, 7982920, 8052307, 8744948, 9029085, 9307042 and 26 more]; ARF6 [PMID 1652056, 7982920, 8052307, 8744948, 9029085, 9307042 and 40 more]; BRK1, CYFIP2, NCKAP1, WASF2 [PMID 1374684, 1381348, 1652056, 2466336, 2833705, 7543144 and 160 more]; BTK [PMID 1374684, 1381348, 1652056, 2466336, 2833705, 7543144 and 164 more]; CYTH1 [PMID 1652056, 7982920, 8052307, 8744948, 9029085, 9072969 and 27 more]; CYTH2 [PMID 1652056, 7982920, 8052307, 8744948, 9029085, 9072969 and 29 more]; CYTH3 [PMID 1652056, 7982920, 8052307, 8744948, 9029085, 9072969 and 30 more]; DOK1 [PMID 1652056, 7982920, 8052307, 8744948, 9029085, 9307042 and 27 more]; EPS8 [PMID 1652056, 7982920, 8052307, 8744948, 9029085, 9307042 and 31 more]; GAB1 [PMID 1374684, 1381348, 1652056, 2466336, 2833705, 7543144 and 148 more]; GSN [PMID 1652056, 7982920, 8052307, 8744948, 9029085, 9307042 and 25 more]; HRAS [PMID 1549362, 1652056, 2116237, 2121370, 2833817, 7637787 and 57 more]; ITK [PMID 1374684, 1381348, 1652056, 2466336, 2833705, 7543144 and 148 more]; MTOR [PMID 1652056, 7982920, 8052307, 8744948, 9029085, 9307042 and 29 more]; PDPK1 [PMID 1374684, 1381348, 1652056, 2466336, 2833705, 7543144 and 148 more]; PRKCZ [PMID 1334462, 2196173, 7737351, 9029085, 10082559, 10891480 and 5 more]; RAC1 [PMID 1374684, 1381348, 1652056, 2466336, 2833705, 7543144 and 277 more]; SGK1 [PMID 1652056, 7982920, 8052307, 8744948, 9029085, 9307042 and 27 more]; SOS1 [PMID 1374684, 1381348, 1652056, 2466336, 2833705, 7543144 and 168 more]; VAV2 [PMID 1374684, 1381348, 1652056, 2466336, 2833705, 7543144 and 157 more].
PIK3CB changes the state of ABI1 [PMID 1374684, 1381348, 1652056, 2466336, 2833705, 7543144 and 163 more]; ABI2, WASF1 [PMID 1374684, 1381348, 1652056, 2466336, 2833705, 7543144 and 151 more]; ADAP1 [PMID 1652056, 7982920, 8052307, 9029085, 9307042, 9593664 and 24 more]; AKT1 [PMID 1374684, 1381348, 1652056, 2466336, 2833705, 7543144 and 185 more]; AKT2 [PMID 1374684, 1381348, 1652056, 2466336, 2833705, 7543144 and 149 more]; AKT3 [PMID 1374684, 1381348, 1652056, 2466336, 2833705, 7543144 and 144 more]; APC, ARHGEF4 [PMID 1652056, 7982920, 8052307, 9029085, 9307042, 9593664 and 24 more]; ARAP3 [PMID 1652056, 7982920, 8052307, 9029085, 9307042, 9593664 and 24 more]; ARF6 [PMID 1652056, 7982920, 8052307, 9029085, 9307042, 9593664 and 27 more]; BRK1, CYFIP2, NCKAP1, WASF2 [PMID 1374684, 1381348, 1652056, 2466336, 2833705, 7543144 and 159 more]; BTK [PMID 1374684, 1381348, 1652056, 2466336, 2833705, 7543144 and 159 more]; CYTH1 [PMID 1652056, 7982920, 8052307, 9029085, 9072969, 9307042 and 25 more]; CYTH2 [PMID 1652056, 7982920, 8052307, 9029085, 9072969, 9307042 and 27 more]; CYTH3 [PMID 1652056, 7982920, 8052307, 9029085, 9072969, 9307042 and 28 more]; DOK1 [PMID 1652056, 7982920, 8052307, 9029085, 9307042, 9593664 and 25 more]; EPS8 [PMID 1652056, 7982920, 8052307, 9029085, 9307042, 9593664 and 29 more]; GAB1 [PMID 1374684, 1381348, 1652056, 2466336, 2833705, 7543144 and 147 more]; GSN [PMID 1652056, 7982920, 8052307, 8744948, 9029085, 9307042 and 24 more]; HRAS [PMID 1549362, 1652056, 2116237, 2121370, 2833817, 7637787 and 55 more]; ITK [PMID 1374684, 1381348, 1652056, 2466336, 2833705, 7543144 and 147 more]; MTOR [PMID 1652056, 7982920, 8052307, 9029085, 9307042, 9593664 and 27 more]; PDPK1 [PMID 1374684, 1381348, 1652056, 2466336, 2833705, 7543144 and 147 more]; PIK3CA [PMID 1652056, 7982920, 8052307, 9029085, 9307042, 9593664 and 23 more]; PRKCZ [PMID 1334462, 2196173, 7737351, 9029085, 10082559, 10891480 and 5 more]; RAC1 [PMID 1374684, 1381348, 1652056, 2466336, 2833705, 7543144 and 194 more]; SGK1 [PMID 1652056, 7982920, 8052307, 9029085, 9307042, 9593664 and 25 more]; SOS1 [PMID 1374684, 1381348, 1652056, 2466336, 2833705, 7543144 and 167 more]; VAV2 [PMID 1374684, 1381348, 1652056, 2466336, 2833705, 7543144 and 155 more].

Genes (124): ABI1, ABI2, ACTR2, ACTR3, ADAP1, AKT1, AKT2, AKT3, APC, ARAP3, ARF4, ARF6, ARHGEF4, ARPC1B, ARPC2, ARPC3, ARPC4, ARPC5, ATF1, ATF2, BAD, BCL2L1, BRAF, BRK1, BTK, CALM1, CALM2, CALM3, CAPN2, CDC42, CHN2, CREB1, CYFIP2, CYTH1, CYTH2, CYTH3, DIAPH3, DOK1, DUSP1, DUSP6, EGF, EGFR, EGR1, ELK1, EPS8, F2RL2, FOS, GAB1, GRB2, GSN, HRAS, IQGAP1, ITK, JUN, KRAS, KSR1, MAP2K1, MAP2K2, MAP2K4, MAP2K5, MAP3K1, MAP3K2, MAPK1, MAPK3, MAPK7, MAPK8, MAPK9, MAPKAP1, MEF2C, MLST8, MTOR, MYL11, NCKAP1, NRAS, PDPK1, PEBP1, PIK3CA, PIK3CB, PIK3R1, PLD1, PLD2, PPP2CA, PPP2R1A, PPP2R2A, PPP5C, PRKCA, PRKCB, PRKCD, PRKCG, PRKCZ, PRRT2, RAB5A, RAC1, RAF1, RALA, RALGDS, RICTOR, RIN1, RPS6, RPS6KA3, RPS6KA4, RPS6KA5, SFN, SGK1, SH2D2A, SLC9A1, SMAD1, SOS1, SRC, SRF, STAT1, STAT3, USP6NL, VAV2, WASF1, WASF2, WASL, YWHAB, YWHAE, YWHAG, YWHAH, YWHAQ, YWHAZ, ZFP36
Small molecules (11): 1,2-dihexadecanoyl-sn-glycerol-3-phosphate; 17beta-hydroxy-5alpha-androstan-3-one; Ca ++; Ceramide; GTP; Lecithin; Phosphatidylcholine; cholesterol; choline; sphingosine 1-phosphate; testosterone

Pathway: ErbB1 downstream signaling